Relations of Homo sapiens N(1)-acetylspermidinium(2+) in Recon X, through Pathway Commons
The pairs below are inferred automatically from reactions and complexes. Any citations are for those, not for the pair itself.

N(1)-acetylspermidinium(2+) is produced from N(1),N(12)-diacetylsperminium(2+) [PMID 9359869, 11454677]; acetyl-CoA(4-) [PMID 10978316]; coenzyme A(4-); spermidine(3+) [PMID 10978316].
N(1)-acetylspermidinium(2+) is used to produce 1,4-butanediammonium [PMID 9359869, 11454677]; acetyl-CoA(4-) [PMID 10978316]; coenzyme A(4-); hydrogen peroxide [PMID 9359869, 11454677]; spermidine(3+) [PMID 10978316].
N(1)-acetylspermidinium(2+) reacts with acetyl-CoA(4-); coenzyme A(4-) [PMID 10978316].